# A2M
Organism: Homo sapiens
Identifier: P01023
Protein name: Alpha-2-macroglobulin

Regulation collected from pathway and interaction resources:
1. MMP2 (72 kDa type IV collagenase) inhibits A2M [BioGRID, HPRD, Lit-BM-17, SIGNOR; PMID 9344465, 25241761]
2. CTSE (Cathepsin E) inhibits A2M [HPRD, SIGNOR; PMID 12631277]
3. GRB2 (Growth factor receptor-bound protein 2) inhibits A2M [SPIKE, Wang; PMID 18624398]
4. IL6 (Interleukin-6) activates A2M [InnateDB, Wang; PMID 9780213]
5. MMP9 (Matrix metalloproteinase-9) inhibits A2M [SIGNOR; PMID 9344465]
6. Signalling regulators without a cited paper, each activates A2M: FOXO1, HGF, STAT3 [Wang]
7. Signalling regulators without a cited paper, each inhibits A2M: GAB1, GAB2, LPL, PTPN11, SOS1 [Wang]
8. STAT3 (Signal transducer and activator of transcription 3) induces transcription of A2M [ARACNe-GTEx, ExTRI, NTNU.Curated, RegNetwork, TFactS, TRED, TRRUST, DoRothEA confidence A; PMID 11319221, 11438543, 11466367, 16959875, 17487688, 7509445, 7519723, 7592638, 7876144, 8964411, 9266835, 9722518]
9. NFKB1 complex induces transcription of A2M [ExTRI, TRRUST; PMID 11466367, 1725449, 17487688, 7544888, 9266835]
10. NFKB1+NFKB2 complex induces transcription of A2M [ExTRI, TRRUST; PMID 11466367, 1725449, 17487688, 7544888, 9266835]
11. NFKB1+REL complex induces transcription of A2M [ExTRI, TRRUST; PMID 11466367, 1725449, 17487688, 7544888, 9266835]
12. NFKB1+RELA complex induces transcription of A2M [ExTRI, TRRUST; PMID 11466367, 1725449, 17487688, 7544888, 9266835]
13. NFKB1+RELB complex induces transcription of A2M [ExTRI, TRRUST; PMID 11466367, 1725449, 17487688, 7544888, 9266835]
14. NFKB2 complex induces transcription of A2M [ExTRI, TRRUST; PMID 11466367, 1725449, 17487688, 7544888, 9266835]
15. NFKB2+REL complex induces transcription of A2M [ExTRI, TRRUST; PMID 11466367, 1725449, 17487688, 7544888, 9266835]
16. NFKB2+RELA complex induces transcription of A2M [ExTRI, TRRUST; PMID 11466367, 1725449, 17487688, 7544888, 9266835]
17. NFKB2+RELB complex induces transcription of A2M [ExTRI, TRRUST; PMID 11466367, 1725449, 17487688, 7544888, 9266835]
18. REL complex induces transcription of A2M [ExTRI, TRRUST; PMID 11466367, 1725449, 17487688, 7544888, 9266835]
19. RELA complex induces transcription of A2M [ExTRI, TRRUST; PMID 11466367, 1725449, 17487688, 7544888, 9266835]
20. RELA+RELB complex induces transcription of A2M [ExTRI, TRRUST; PMID 11466367, 1725449, 17487688, 7544888, 9266835]
21. RELB complex induces transcription of A2M [ExTRI, TRRUST; PMID 11466367, 1725449, 17487688, 7544888, 9266835]
22. REL+RELA complex induces transcription of A2M [ExTRI, TRRUST; PMID 11466367, 1725449, 17487688, 7544888, 9266835]
23. REL+RELB complex induces transcription of A2M [ExTRI, TRRUST; PMID 11466367, 1725449, 17487688, 7544888, 9266835]
24. NFKB1 (Nuclear factor NF-kappa-B p105 subunit) induces transcription of A2M [RegNetwork, TRED, TRRUST, DoRothEA confidence A; PMID 11466367]
25. STAT1 (Signal transducer and activator of transcription 1-alpha/beta) induces transcription of A2M [ExTRI, PAZAR, RegNetwork, TRED, DoRothEA confidence A; PMID 9722518]
26. TFCP2 (Alpha-globin transcription factor CP2) induces transcription of A2M [TRRUST, DoRothEA confidence D; PMID 10455131]
27. hsa-miR-146b-5p targets the mRNA of A2M [miRTarBase; PMID 31422941]
28. Cleavage at Gly702 by MMP2 [SIGNOR; PMID 9344465]; MMP9 [SIGNOR; PMID 9344465]
29. Cleavage at Arg719 by MMP2 [SIGNOR; PMID 9344465]; MMP9 [SIGNOR; PMID 9344465]
30. Cleavage at Phe834 by CTSE [SIGNOR; PMID 12631277]
31. Binding partners, no direction known: AMBP [BioGRID, HINT, HPRD; PMID 1697852, 7519849, 7533162]; APOE [HINT, HPRD, Lit-BM-17; PMID 9831625, 21163940]; APP [DIP, HINT, Lit-BM-17; PMID 9501253, 21163940]; CELA1 [HINT, HPRD; PMID 6153632, 6191979, 80233]; HSPA5 [HINT, HPRD; PMID 12194978, 17174955]; IL10 [BioGRID, HPRD, Lit-BM-17; PMID 10714547, 25241761]; IL1B [HINT, HPRD; PMID 2466831, 9714181]; NGF [HPRD, InnateDB; PMID 10681572, 9780213]; PDGFB [HPRD, InnateDB; PMID 10681572, 9780213]; SMAP [HPRD, Lit-BM-17, SPIKE; PMID 16169070, 21900206, 17145710]

Intercellular roles and location: ecm regulator, extracellular, intracellular, ligand regulator, secreted